[cytochrome c]-lysine N-methyltransferase
Rhea reaction RHEA:24312

Enzyme classification: EC 2.1.1.59, [cytochrome c]-lysine N-methyltransferase
Equation: L-lysyl-[cytochrome c] + S-adenosyl-L-methionine = N(6)-methyl-L-lysyl-[cytochrome c] + S-adenosyl-L-homocysteine + H(+)
Left side:
- L-lysyl-[cytochrome c]: GENERIC:9754; reactive part L-lysine residue (CHEBI:29969)
- S-adenosyl-L-methionine [S-adenosyl-L-methionine zwitterion]: CHEBI:59789; formula C15H23N6O5S, charge 1; SMILES C[S+](CC[C@H]([NH3+])C(=O)[O-])C[C@H]1O[C@@H](n2cnc3c(N)ncnc32)[C@H](O)[C@@H]1O
Right side:
- N(6)-methyl-L-lysyl-[cytochrome c]: GENERIC:9755; reactive part N(6)-methyl-L-lysine residue (CHEBI:61929)
- S-adenosyl-L-homocysteine [S-adenosyl-L-homocysteine zwitterion]: CHEBI:57856; formula C14H20N6O5S, charge 0; SMILES Nc1ncnc2c1ncn2[C@@H]1O[C@H](CSCC[C@H]([NH3+])C(=O)[O-])[C@@H](O)[C@H]1O
- H(+) [hydron]: CHEBI:15378; formula H, charge 1; SMILES [H+]
Reaction SMILES (left to right): *N[C@@H](CCCC[NH3+])C(*)=O.C[S+](CC[C@H]([NH3+])C(=O)[O-])C[C@H]1O[C@@H](N2C=NC3=C2N=CN=C3N)[C@H](O)[C@@H]1O>>*N[C@@H](CCCC[NH2+]C)C(*)=O.NC1=NC=NC2=C1N=CN2[C@@H]1O[C@H](CSCC[C@H]([NH3+])C(=O)[O-])[C@@H](O)[C@H]1O.[H+]
Status: approved, chemically balanced.
Gene Ontology function: GO:0000277 [cytochrome c]-lysine N-methyltransferase activity
Cross-references: MetaCyc 2.1.1.59-RXN; KEGG R04145
Specific form of: L-lysyl-[protein] + S-adenosyl-L-methionine = N(6)-methyl-L-lysyl-[protein] + S-adenosyl-L-homocysteine + H(+) (RHEA:51736)

Enzymes curated in Swiss-Prot (4 proteins, 4 organisms):
- Saccharomyces cerevisiae (strain ATCC 204508 / S288c) (Baker's yeast): CTM1, Cytochrome c lysine N-methyltransferase 1 (P38818; experimental; PMID:10791961)
- Candida glabrata (strain ATCC 2001 / BCRC 20586 / JCM 3761 / NBRC 0622 / NRRL Y-65 / CBS 138) (Yeast) (Nakaseomyces glabratus): CTM1, Cytochrome c lysine N-methyltransferase 1 (Q6FR37; by sequence model)
- Eremothecium gossypii (strain ATCC 10895 / CBS 109.51 / FGSC 9923 / NRRL Y-1056) (Yeast) (Ashbya gossypii): CTM1, Cytochrome c lysine N-methyltransferase 1 (Q756K8; by sequence model)
- Kluyveromyces lactis (strain ATCC 8585 / CBS 2359 / DSM 70799 / NBRC 1267 / NRRL Y-1140 / WM37) (Yeast) (Candida sphaerica): CTM1, Cytochrome c lysine N-methyltransferase 1 (Q6CMC0; by sequence model)

Literature: PMID:6282265, PMID:203592, PMID:196592, PMID:10791961
